Curated chemical-gene interactions, Comparative Toxicogenomics Database
Organism: Equus caballus

The compound results in decreased activity of protein:
- MPO (PMID 16921870)

Interactions in context:
- the compound binds to and results in decreased activity of MPO protein (PMID 17844991)

Effects on cell and tissue processes:
- the compound inhibits the reaction [COL1A1 protein affects calcium ion homeostasis], in Blood Platelets (PMID 26482867)
- the compound inhibits the reaction [COL1A1 protein results in increased NAD(P)H oxidase H2O2-forming activity], in Blood Platelets (PMID 26482867)
- the compound inhibits the reaction [COL1A1 protein results in increased platelet aggregation], in Blood Platelets (PMID 26482867)
- the compound inhibits the reaction [COL1A1 protein results in increased reactive oxygen species biosynthetic process], in Blood Platelets (PMID 26482867)
- the compound inhibits the reaction [COL1A1 protein results in increased superoxide anion generation], in Blood Platelets (PMID 26482867)

Compound: Resveratrol (MeSH D000077185)
